Protein: Btk (Bruton agammaglobulinemia tyrosine kinase)
Organism: Mus musculus
Source: PhosphoSitePlus regulatory sites
Protein type: EC 2.7.10.2; KINASE; Kinase, protein; Protein kinase, TK; Protein kinase, tyrosine (non-receptor)
UniProt: P35991

Modified sites with a known effect (6):
- S21 phosphorylation: SQQKKKTsPLNFKKR | domain PH | function: molecular association, regulation | protein binding: PIN1 (induced) | note: Interaction with Pin1 negatively regulates Btk expression. | PMID 16644721
- S115 phosphorylation: EGPLYVFsPTEELRK | domain PH | function: molecular association, regulation | protein binding: PIN1 (induced) | note: Interaction with Pin1 negatively regulates Btk expression. | PMID 16644721
- S180 phosphorylation: GSLKPGSsHRKTKKP | function: intracellular localization; activity, inhibited | PMID 11598012
- Y223 phosphorylation: LKKVVALyDYMPMNA | domain SH3_1 | function: molecular association, regulation; palmitoylation; enzymatic activity, induced | process: carcinogenesis, induced; apoptosis, inhibited; signaling pathway regulation; cell growth, altered | protein binding: PYCARD (induced); GTF2I (induced) | note: PI 3-kinase is required for BTK activation and transformation. | PMID 33184178; 34582250; 36160379; 9012831; 9391111
- Y375 phosphorylation: GLISRLKyPVSKQNK | function: not reported | note: mutation of site in transfection assays or knock-in mice had no significant effect on biological function. | PMID 16291652
- Y551 phosphorylation: RYVLDDEyTSSVGSK | domain PK_Tyr_Ser-Thr | function: enzymatic activity, induced | process: cell growth, altered | protein binding: GTF2I (effect not reported) | note: PI 3-kinase is required for BTK activation and transformation. | PMID 7565679; 9012831; 9391111
